PHD1 (SGD:S000001526)
Organism: Saccharomyces cerevisiae S288C
Type: Gene Ontology causal activity model

Annotated activities:
- PHD1 has DNA-binding transcription factor activity [mutant phenotype: PMID 16449570]
- PHD1 acts in positive regulation of transcription by RNA polymerase II [mutant phenotype: PMID 8114741]
- PHD1 acts in positive regulation of pseudohyphal growth [mutant phenotype: PMID 8114741]
- PHD1 has sequence-specific DNA binding [high throughput direct assay: PMID 19111667]
Other statements:
- PHD1 (located in nucleus) [direct assay: PMID 8114741]